MNXR105131: EX unknown rbfdeg LPAREN e RPAREN

Reaction: Unknown riboflavin degradation product [side 1] = Unknown riboflavin degradation product [side 2]
Mass and charge balanced. Transport between compartments.

The same reaction in each source database:
- BiGG EX_unknown_rbfdeg_e (EX unknown rbfdeg LPAREN e RPAREN): Unknown riboflavin degradation product [model boundary] = Unknown riboflavin degradation product [extracellular]
- BiGG UNK_RBFDEGt (UNK RBFDEGt): Unknown riboflavin degradation product [cytosol] = Unknown riboflavin degradation product [extracellular]
- ModelSEED rxn10617 (unknown riboflavin degradation product diffusion; UNK_RBFDEGt): unknown riboflavin degradation product [outside] = unknown riboflavin degradation product [inside]
